Resveratrol
Chlorocebus, Comparative Toxicogenomics Database, MeSH D000077185

Effects on cell and tissue processes:
- Resveratrol results in decreased viral process, in Vero Cells (PMID 28507114)
